Possible molecular model of KN1 regulating LA with exogenous phytohormones
Phenotypic Investigation and RNA-seq of KN1 Involved in Leaf Angle Formation in Maize (Zea mays L.). Yuanming Wu, et al. Int J Mol Sci. 2024 Mar;25(6). PMC10970149, F10

A possible molecular model of KN1 regulating LA with exogenous phytohormones. (A) Molecular model of WT KN1 regulating LA under exogenous ABA treatment. (B) Molecular model of WT KN1 regulating LA under exogenous IAA treatment. (C) Molecular model of mutant kn1 regulating LA under exogenous ABA treatment. (D) Molecular model of mutant kn1 regulating LA under exogenous IAA treatment. Note: Black lines ending with arrows and vertical lines represent promoting and inhibiting regulation, respectively. Solid and dashed lines represent the determined and undetermined interactions in the signaling pathway, respectively. Red and blue indicate differentially expressed genes that are upregulated and downregulated, respectively
